Cyp2c38 (Cytochrome P450 2C38, P56655), Mus musculus

Lipid metabolism enzyme curated in SwissLipids (SLP:000001669). Curated reactions: 1.

- 1 (5Z,8Z,11Z,14Z)-eicosatetraenoate + 1 FMNH2 + 1 O2 => 1 H2O + 1 H+ + 1 11,12-epoxy-(5Z,8Z,14Z)-eicosatrienoate + 1 FMN [RHEA:51481]